Arachidonic acid metabolism (SABIO-RK pathway)

1. L-Glutamate + Leukotriene E4 <-> H2O + Leukotriene F4
2. 2 Reduced glutathione + 5-Hydroperoxy-6-trans-8,11,14-cis-eicosatetraenoate <-> H2O + Oxidized glutathione + 5-Hydroxyeicosatetraenoate
   glutathione peroxidase (EC 1.11.1.9): Homo sapiens PTGES (O14684)
3. Reduced glutathione + Leukotriene A4 <-> Leukotriene C4
   leukotriene-C4 synthase (EC 4.4.1.20): Homo sapiens LTC4S (Q16873)
   inhibitors (-): (R)-2-(2-((S)-1-(4-Chlorobenzyl)-4-methyl-6-((5-phenylpyridin-2-yl)methoxy)-4,5-dihydro-1H-thiopyrano[2,3,4-cd]indol-2-yl)ethoxy)butanoic acid
4. 2 Reduced glutathione + 15-HPETE <-> H2O + Oxidized glutathione + (15S)-15-Hydroxy-5,8,11-cis-13-trans-eicosatetraenoate
5. 11-epi-Prostaglandin F2alpha <-> 2 H+ + Prostaglandin D2
6. Lipoxin <-> 15-HPETE
7. Prostaglandin H2 <-> Prostaglandin I2
   prostaglandin-I synthase (EC 5.3.99.4): Homo sapiens PTGIS (Q16647)
   cofactors: Heme
8. Prostaglandin H2 <-> Prostaglandin E2
   prostaglandin-E synthase (EC 5.3.99.3): Homo sapiens PTGES (O14684); Macaca fascicularis PTGES2 (Q9N0A4); Rattus norvegicus Ptges3 (P83868)
   activators (+): Dodecylmaltoside
   inhibitors (-): Dyphylline; MK-886; Oxacillin
   cofactors: Reduced glutathione
9. 2 H+ + Acceptor + Prostaglandin H2 <-> Reduced acceptor + Prostaglandin F2alpha
10. Prostaglandin H2 <-> Prostaglandin D2
   prostaglandin-D synthase (EC 5.3.99.2): Homo sapiens HPGDS (O60760), PTGDS (P41222); Mus musculus Ptgds (O09114), Hpgds (Q9JHF7); Rattus norvegicus Hpgds (O35543), Ptgds (P22057)
   prostaglandin-E synthase (EC 5.3.99.3): Homo sapiens PTGES (O14684)
   prostaglandin-I synthase (EC 5.3.99.4): Homo sapiens PTGIS (Q16647)
   inhibitors (-): 1-Chloro-2,4-dinitrobenzene; 2-(2'-Benzothiazolyl)-5-styryl-3-(4'-phthalhydrazidyl)tetrazolium chloride; 4-Dibenzo[a,d]cyclohepten-5-ylidene-1-[4-(2H-tetrazol-5-yl)-butyl]-piperidine; 9,11-Dideoxy-9alpha,11alpha-methanoepoxy prostaglandin F2alpha; 9,11-Epoxymethano-prostaglandin H2; Bilirubin; Indocyanine green
   cofactors: Ca2+; Ethylenediaminetetraacetic acid; Heme; Mg2+; Reduced glutathione
11. O2 + 2 Prostaglandin H2 <-> 2 Prostaglandin G2
12. Prostaglandin H2 <-> Thromboxane A2
13. H2O + 5,6-Epoxytetraene <-> Lipoxin B4
14. H2O + 5,6-Epoxytetraene <-> Lipoxin A4
15. Prostaglandin B2 <-> Prostaglandin C2
16. H2O + Phosphatidylcholine <-> Arachidonate + Lysophospholipid
17. H+ + NADPH + Prostaglandin D1 <-> NADP+ + Prostaglandin F1alpha
   prostaglandin-F synthase (EC 1.1.1.188): Bos taurus AKR1C3 (P52897)
18. H+ + NADPH + Prostaglandin D3 <-> NADP+ + Prostaglandin F3alpha
   prostaglandin-F synthase (EC 1.1.1.188): Bos taurus AKR1C3 (P52897)
19. H2O + Leukotriene C4 <-> Glutamate + Leukotriene D4
20. NAD+ + (15S)-15-Hydroxy-5,8,11-cis-13-trans-eicosatetraenoate <-> NADH + H+ + 15-Oxo-5,8,11-cis-13-trans-eicosatetraenoate
21. NADP+ + (15S)-15-Hydroxy-5,8,11-cis-13-trans-eicosatetraenoate <-> H+ + NADPH + 15-Oxo-5,8,11-cis-13-trans-eicosatetraenoate
22. H+ + NADPH + Prostaglandin D2 <-> NADP+ + 9alpha,11beta-Prostaglandin F2
   prostaglandin-F synthase (EC 1.1.1.188): Bos taurus AKR1C3 (P05980), AKR1C3 (P52897); Homo sapiens AKR1C1 (Q04828)
   estradiol 17beta-dehydrogenase (EC 1.1.1.62): Rattus norvegicus Akr1c1 (Q3MHS3)
   trans-1,2-dihydrobenzene-1,2-diol dehydrogenase (EC 1.3.1.20): Homo sapiens AKR1C2 (P52895)
   inhibitors (-): (+)-Catechin; 9,10-Phenanthroquinone; Aspirin; Benzoic anhydride; Cadmium sulfate; Cibacron blue 3GA; Clemastine; Copper sulfate; Cromolyn; Cyproheptadine; Disulfiram; Ethacrynic acid; Fenbufen; Flurbiprofen; Indomethacin; Ketoprofen; Manganese sulfate; Mefenamic acid; Mercuric chloride; Nickel sulfate; Quercetin; Quercitrin; Rutin; Silver nitrate; Valproic acid; Zinc sulfate; p-Nitrobenzaldehyde
23. NADH + H+ + Prostaglandin D2 <-> NAD+ + 9alpha,11beta-Prostaglandin F2
   prostaglandin-F synthase (EC 1.1.1.188): Bos taurus AKR1C3 (P52897)
   3(or 17)beta-hydroxysteroid dehydrogenase (EC 1.1.1.51): Rattus norvegicus Akr1c12 (Q2MHD9)
24. Prostaglandin D2 <-> H2O + Prostaglandin J2
25. 15-HPETE <-> 15H-11,12-EETA
26. 15-HPETE <-> 11H-14,15-EETA
27. H2O + Prostaglandin I2 <-> 6-Keto-prostaglandin F1alpha
28. Prostaglandin E2 <-> H2O + Prostaglandin A2
29. NAD+ + Prostaglandin F2alpha <-> NADH + H+ + 15-Keto-prostaglandin F2alpha
30. NADP+ + Prostaglandin F2alpha <-> H+ + NADPH + Prostaglandin E2
   carbonyl reductase (NADPH) (EC 1.1.1.184): Gallus gallus; Homo sapiens CBR3 (O75828), CBR1 (P16152); Mus musculus Cbr1 (P48758)
31. Reduced acceptor + 5-Hydroperoxy-6-trans-8,11,14-cis-eicosatetraenoate <-> H2O + Acceptor + 5-Hydroxyeicosatetraenoate
32. H2O + Thromboxane A2 <-> Thromboxane B2
33. H+ + NADPH + O2 + Arachidonate <-> H2O + NADP+ + 19(S)-HETE
34. H+ + NADPH + O2 + Arachidonate <-> H2O + NADP+ + 5,6-EET
35. 2 O2 + Arachidonate <-> Prostaglandin G2
   prostaglandin-endoperoxide synthase (EC 1.14.99.1): Homo sapiens PTGS1 (P23219), PTGS2 (P35354)
   activators (+): Sodium nitroprusside
   cofactors: Heme
36. H+ + NADPH + O2 + Arachidonate <-> H2O + NADP+ + 16(R)-HETE
37. O2 + Arachidonate <-> 12(R)-HPETE
38. H+ + NADPH + O2 + Arachidonate <-> H2O + NADP+ + 20-HETE
   long-chain fatty acid omega-monooxygenase (EC 1.14.14.80): Starmerella bombicola cyp52M1 (B8QHP1)
39. H+ + NADPH + O2 + Arachidonate <-> H2O + NADP+ + 11,12-EET
40. O2 + Arachidonate <-> 8(S)-HPETE
41. H+ + NADPH + O2 + Arachidonate <-> H2O + NADP+ + 8,9-EET
42. O2 + Arachidonate <-> 5-Hydroperoxy-6-trans-8,11,14-cis-eicosatetraenoate
   arachidonate 5-lipoxygenase (EC 1.13.11.34): Homo sapiens ALOX5 (P09917)
43. O2 + Arachidonate <-> 15-HPETE
   arachidonate 15-lipoxygenase (EC 1.13.11.33): Homo sapiens ALOX15B (O15296), ALOX15 (P16050)
   linoleate 13S-lipoxygenase (EC 1.13.11.12): Glycine max LOX1.1 (P08170)
   activators (+): (9Z,11E)-(13S)-13-Hydroperoxyoctadeca-9,11-dienoate; 13-HPODE; Ca2+
   inhibitors (-): 11-Thialinoleic acid; ATP; Cinnamyl-3,4-dihydroxy-alpha-cyanocinnamate; Eicosatetraynoic acid; Nordihydroguaiaretic acid
   cofactors: Fe2+
44. O2 + Arachidonate <-> 11(R)-HPETE
45. O2 + Arachidonate <-> 12-HPETE
   arachidonate 12-lipoxygenase (EC 1.13.11.31): Homo sapiens ALOX15 (P16050), ALOX12 (P18054); Sus scrofa ALOX15 (P16469)
   activators (+): 13-HPODE
   inhibitors (-): 11-Thialinoleic acid; Zileuton
46. H+ + NADPH + O2 + Arachidonate <-> H2O + NADP+ + 14,15-EET
47. O2 + Arachidonate <-> 9(S)-HPETE
48. H2O + Leukotriene D4 <-> Glycine + Leukotriene E4
49. Prostaglandin J2 <-> delta-12-13,14-Dihydro-prostaglandin J2
50. H+ + NADPH + Prostaglandin J2 <-> Unknown + NADP+
   prostaglandin-F synthase (EC 1.1.1.188): Bos taurus AKR1C3 (P52897)
51. H2O + 15H-11,12-EETA <-> 11,12,15-THETA
52. H2O + 11H-14,15-EETA <-> 11,14,15-THETA
53. Acceptor + 6-Keto-prostaglandin F1alpha <-> Reduced acceptor + 6-Keto-prostaglandin E1
54. Prostaglandin A2 <-> Prostaglandin C2
55. Acceptor + Thromboxane B2 <-> Reduced acceptor + 11-Dehydro-thromboxane B2
56. H2O + 5,6-EET <-> 5,6-DHET
57. H2O + 11,12-EET <-> 11,12-DHET
   soluble epoxide hydrolase (EC 3.3.2.10): Homo sapiens EPHX1 (P07099), EPHX2 (P34913), EPHX3 (Q9H6B9)
58. H2O + 8,9-EET <-> 8,9-DHET
   soluble epoxide hydrolase (EC 3.3.2.10): Homo sapiens EPHX1 (P07099), EPHX2 (P34913), EPHX3 (Q9H6B9)
   inhibitors (-): 1-(1-Acetylpiperidin-4-yl)-3-(4-(trifluoromethoxy)phenyl)urea; 12-(3-Adamantan-1-yl-ureido)dodecanoic acid; N-Cyclohexyl-N'-dodecylurea
59. 5-Hydroperoxy-6-trans-8,11,14-cis-eicosatetraenoate <-> H2O + Leukotriene A4
60. 12-HPETE <-> Hepoxilin B3
61. H2O + 14,15-EET <-> 14,15-DHET
   soluble epoxide hydrolase (EC 3.3.2.10): Homo sapiens EPHX1 (P07099), EPHX2 (P34913), EPHX3 (Q9H6B9)
62. H+ + NADPH + O2 + Leukotriene E4 <-> H2O + NADP+ + 20-Hydroxy-leukotriene E4
63. delta-12-13,14-Dihydro-prostaglandin J2 <-> H2O + 15-Deoxy-delta-12,14-PGJ2
64. H2O + Leukotriene A4 <-> Leukotriene B4
   leukotriene-A4 hydrolase (EC 3.3.2.6): Homo sapiens LTA4H (P09960); Mus musculus Lta4h (P24527)
   inhibitors (-): Bestatin; Hg2+; N-Ethylmaleimide; p-Chloromercuribenzoate
   cofactors: Zn2+
65. H2O + Hepoxilin B3 <-> Trioxilin B3
66. NAD+ + Leukotriene B4 <-> NADH + H+ + 12-Keto-leukotriene B4
67. NADP+ + Leukotriene B4 <-> H+ + NADPH + 12-Keto-leukotriene B4
68. NADH + H+ + O2 + Leukotriene B4 <-> NAD+ + H2O + 19-OH-Leukotriene B4
   leukotriene-B4 20-monooxygenase (EC 1.14.14.94): Rattus norvegicus Cyp4f3 (Q3MID2)
69. H+ + NADPH + O2 + Leukotriene B4 <-> H2O + NADP+ + 19-OH-Leukotriene B4
   leukotriene-B4 20-monooxygenase (EC 1.14.14.94): Rattus norvegicus Cyp4f3 (Q3MID2)
70. H+ + NADPH + O2 + Leukotriene B4 <-> H2O + NADP+ + 20-OH-Leukotriene B4
   leukotriene-B4 20-monooxygenase (EC 1.14.14.94): Homo sapiens CYP4F3 (Q08477); Rattus norvegicus Cyp4f3 (Q3MID2)
71. NADH + H+ + O2 + Leukotriene B4 <-> NAD+ + H2O + 20-OH-Leukotriene B4
   leukotriene-B4 20-monooxygenase (EC 1.14.14.94): Rattus norvegicus Cyp4f3 (Q3MID2)